S 312
Sus scrofa, Comparative Toxicogenomics Database, MeSH C059447

Effects on cell and tissue processes:
- S 312 inhibits the reaction [PLA2G1B protein results in increased apoptotic process], in Brain, Neurons, Cells, Cultured (PMID 23370290)
